MNXR122932: acyl-lipid omega-6 desaturase (cytochrome b5)

Reaction: a (9Z)-octadecenoyl-containing glycerolipid (MNXM65474) + 2 a reduced b-type cytochrome (MNXM726611) + O2 (MNXM735438) = 2 an oxidized b-type cytochrome (MNXM726594) + Linoleoyl-[glycerolipid] (MNXM8846) + 2 H2O (WATER)
Not balanced or not checked.
Compounds:
- a (9Z)-octadecenoyl-containing glycerolipid (MNXM65474; chebi:88240), C18H33O*, charge 0, SMILES [*]C(=O)CCCCCCC/C=C\CCCCCCCC
- a reduced b-type cytochrome (MNXM726611; metacycM:Cytochromes-B-Reduced), C34H30FeN4O4*, charge -2, SMILES [*][Fe-2]123N4C5=CC6=[N+]1C(=CC1=C(C=C)C(C)=C(C=C7C(C)=C(CCC(=O)[O-])C(=[N+]72)C=C4C(CCC(=O)[O-])=C5C)N13)C(C)=C6C=C
- O2 (MNXM735438; chebi:15379), O2, charge 0, SMILES O=O
- an oxidized b-type cytochrome (MNXM726594; metacycM:Cytochromes-B-Oxidized), C34H30FeN4O4*, charge -1, SMILES [*][Fe-]123N4C5=CC6=[N+]1C(=CC1=C(C=C)C(C)=C(C=C7C(C)=C(CCC(=O)[O-])C(=[N+]72)C=C4C(CCC(=O)[O-])=C5C)N13)C(C)=C6C=C
- Linoleoyl-[glycerolipid] (MNXM8846; keggC:C21529), C18H31O*, charge 0, SMILES [*]C(=O)CCCCCCC/C=C\C/C=C\CCCCC
- H2O (WATER; mnx:WATER), H2O, charge 0, SMILES [H]O[H]
EC numbers: 1.14.19.22 (acyl-lipid omega-6 desaturase (cytochrome b5))

The same reaction in each source database:
- MetaCyc RXN-9669: a [glycerolipid]-oleate + 2 a ferrocytochrome b5 + dioxygen + 2 H+ => a [glycerolipid]-linoleate + 2 a ferricytochrome b5 + 2 H2O
